A KEGG ortholog group

Reactions catalysed
Quillaic acid 3-O-beta-D-xylosyl-1,3-(beta-D-galactosyl-1,2)-beta-D-glucuronide-28-O-beta-D-xylosyl-1,4-alpha-L-rhamnosyl-1,2-beta-D-fucoside + UDP-D-xylose <=> Quillaic acid 3-O-beta-D-xylosyl-1,3-(beta-D-galactosyl-1,2)-beta-D-glucuronide-28-O-beta-D-xylosyl-1,3-beta-D-xylosyl-1,4-alpha-L-rhamnosyl-1,2-beta-D-fucoside + UDP (R13161)
Quillaic acid 3-O-alpha-L-rhamnosyl-1,3-(beta-D-galactosyl-1,2)-beta-D-glucuronide-28-O-beta-D-xylosyl-1,4-alpha-L-rhamnosyl-1,2-beta-D-fucoside + UDP-D-xylose <=> Quillaic acid 3-O-alpha-L-rhamnosyl-1,3-(beta-D-galactosyl-1,2)-beta-D-glucuronide-28-O-beta-D-xylosyl-1,3-beta-D-xylosyl-1,4-alpha-L-rhamnosyl-1,2-beta-D-fucoside + UDP (R13164)

Pathways
Biosynthesis of various plant secondary metabolites (map00999)

Functional classification
Glycosyltransferase reactions [br08203.html] > Xylosyltransferase reactions

Name of this ortholog: quillaic acid 3-O-Xyl/L-Rha-1,3-(Gal-1,2)-GlcA-28-O-Xyl-1,4-L-Rha-1,2-Fuc beta-1,3-xylosyltransferase
KEGG ortholog K26492
Symbol: UGT73CY3
EC: 2.4.2.-

References
Reed J et al. Elucidation of the pathway for biosynthesis of saponin adjuvants from the soapbark tree. Science 379:1252-1264 (2023) doi:10.1126/science.adf3727
